A KEGG ortholog group

Reactions catalysed
* N-(Sulfonatooxy)alkanimidothioate <=> Thiocyanate + Sulfate (R13784)
* Phenyl-N-(sulfonatooxy)methanimidothioate <=> Benzyl thiocyanate + Sulfate (R13132)

Pathways
* Glucosinolate biosynthesis (map00966)
* Biosynthesis of secondary metabolites (map01110)

Functional classification
* Enzymes > 4. Lyases > 4.8  Nitrogen-oxygen lyases > 4.8.1  Hydro-lyases > 4.8.1.7  this ortholog

Name of this ortholog: phenyl-N-(sulfonatooxy)methanimidothioate sulfolyase
KEGG ortholog K26382
Symbol: TFP
EC: 4.8.1.7

References
* Burow M et al. Glucosinolate hydrolysis in Lepidium sativum--identification of the thiocyanate-forming protein. Plant Mol Biol 63:49-61 (2007) doi:10.1007/s11103-006-9071-5
